MNXR103426: Demand for All-Trans-Retinoate, Nuclear

Reaction: all-trans-retinoate (MNXM1364381) [side 1] = all-trans-retinoate (MNXM1364381) [side 2]
Mass and charge balanced. Transport between compartments.

The same reaction in each source database:
- BiGG DM_retn_n (Demand for All-Trans-Retinoate, Nuclear): Retinoate [model boundary] = Retinoate [nucleus]
- BiGG EX_retn_e (Retinoate exchange): Retinoate [model boundary] = Retinoate [extracellular]
- BiGG RAtn (Retinoate transport, nuclear): Retinoate [nucleus] = Retinoate [cytosol]
- BiGG RETNt (Retinoic acid transport): Retinoate [extracellular] = Retinoate [cytosol]
- BiGG RETNtr (Retinoic acid transport in ER): Retinoate [endoplasmic reticulum] = Retinoate [cytosol]
- ModelSEED rxn32151 (TR_met1087_c_p): Tretin M [inside] = Tretin M [outside]
- ModelSEED rxn32156 (TR_met1087_c_x): Tretin M [inside] = Tretin M [outside]
- VMH RAtn: all-trans-retinoate [cytosol] => all-trans-retinoate [nucleus]
- VMH RETNt: all-trans-retinoate [cytosol] => all-trans-retinoate [extracellular]
- VMH RETNtr: all-trans-retinoate [cytosol] => all-trans-retinoate [endoplasmic reticulum]
